Type: protein
Organism: Homo sapiens

Targets:
1. [this protein] is a component of Exocyst_EXOC6 variant (complex). PMID 26240175
2. [this protein] is a component of Exocyst_EXOC6B variant (complex). PMID 26240175

Regulator: EXOC1
Identifier: Q9NV70
Protein name: Exocyst complex component 1